# Rasagiline mesylate (USAN)
KEGG drug D02562
Also called: Rasagiline mesilate (JAN); Azilect (TN)

Properties:
* Formula: C12H13N. CH4SO3
* Exact mass: 267.0929
* Mol weight: 267.35

Efficacy:
* Antiparkinsonian, Monoamine oxidase B (MAO-B) inhibitor

Diseases:
* Parkinson's disease

Targets:
* MAOB

Pathways of the targets:
* Serotonergic synapse (hsa04726)
* Dopaminergic synapse (hsa04728)

Metabolism:
* Enzyme: CYP1A2

Interactions:
* Drug interaction

Class:
* Neuropsychiatric agent
* DG01568  MAO inhibitor
* DG01512  Monoamine oxidase B inhibitor
* DG01967  Antiparkinson agent
* Metabolizing enzyme substrate
* DG01892  CYP1A2 substrate

Classification:
* Anatomical Therapeutic Chemical (ATC) classification > N NERVOUS SYSTEM > N04 ANTI-PARKINSON DRUGS > N04B DOPAMINERGIC AGENTS > N04BD Monoamine oxidase B inhibitors > N04BD02 Rasagiline
* USP drug classification > Antiparkinson Agents > Monoamine Oxidase B (MAO-B) Inhibitors > Rasagiline
* Therapeutic category of drugs in Japan > 1  Agents affecting nervous system and sensory organs > 11  Agents affecting central nervous system > 116  Antiparkinsonian agents > 1169  Others
* Drug groups > Neuropsychiatric agent > DG01568  MAO inhibitor > DG01512  Monoamine oxidase B inhibitor > DG00865  Rasagiline
* Drug groups > Neuropsychiatric agent > DG01967  Antiparkinson agent > DG00865  Rasagiline
* Drug groups > Metabolizing enzyme substrate > DG01892  CYP1A2 substrate > DG00865  Rasagiline
* Drug classes > Neuropsychiatric agent > DG01967  Antiparkinson agent
* Target-based classification of drugs > Enzymes > Oxidoreductases (EC1) > Amine oxidases > MAOB
* New drug approvals in the USA [br08319.html] > New molecular entities and new therapeutic biological products
* New drug approvals in Europe [br08329.html] > European public assessment reports (EPAR) authorised medicine
* New drug approvals in Japan [br08318.html] > Drugs with new active ingredients
* New drug approvals in the USA, Europe and Japan [br08328.html] > Approval dates by FDA, EMA and PMDA
* Drug metabolizing enzymes and transporters [br08309.html] > Drug metabolizing enzymes

Comment:
* Therapeutic category: 1169
* ATC code: N04BD02
* Chemical structure group: DG00865
* Product (DG00865): D02562<JP/US>

Cross-references:
* CAS: 161735-79-1
* PubChem: 17396733
* LigandBox: D02562
